# Phosphatidylethanolamine Biosynthesis PE(13D5/11M3) (SMP0030345, PW031227)

Organism: Homo sapiens
Category: Metabolite Pathway / Metabolic

## Description
Phosphatidylethanolamines (PE) are a class of phospholipids that incorporate a phosphoric acid headgroup into a diacylglycerol backbone. They are the second most abundant phospholipid in eukaryotic cell membranes, and contrary to phosphatidylcholine, it is concentrated with phosphatidylserine in the cell membrane's inner leaflet. In Homo sapiens, there exist two phosphatidylethanolamine biosynthesis pathways. In the visualization, all enzymes that are dark green in colour are membrane-localized. The first pathway synthesizes phosphatidylethanolamine from ethanolamine via the Kennedy pathway. First, the cytosol-localized enzyme choline/ethanolamine kinase catalyzes the conversion of choline into phosphocholine. Second, choline-phosphate cytidylyltransferase, localized to the endoplasmic reticulum membrane, catalyzes the conversion of phosphocholine to CDP-choline. Last, choline/ethanolaminephosphotransferase catalyzes phosphatidylcholine biosynthesis from CDP-choline. It requires either magnesium or manganese ions as cofactors. Phosphatidylethanolamine is also synthesized from phosphatidylserine at the mitochondrial inner membrane by phosphatidylserine decarboxylase. Phosphatidylserine, itself, is synthesized using a base-exchange reaction with phosphatidylcholine. This reaction is catalyzed by phosphatidylserine synthase which is located in the endoplasmic reticulum membrane.

## Reactions and transport
1. Ethanolamine + Adenosine triphosphate => Adenosine diphosphate + Hydrogen Ion + O-Phosphoethanolamine; catalysed by Choline kinase alpha (CHKA); EC 2.7.1.82
2. Cytidine triphosphate + O-Phosphoethanolamine => CDP-Ethanolamine + Pyrophosphate; catalysed by Ethanolamine-phosphate cytidylyltransferase (PCYT2); EC 2.7.7.14
3. CDP-Ethanolamine + DG(13D5/11M3/0:0) => Cytidine monophosphate + PE(13D5/11M3); catalysed by Choline/ethanolaminephosphotransferase 1 (CEPT1)
4. PC(13D5/11M3) + L-Serine => Choline + PS(13D5/11M3); catalysed by Phosphatidylserine synthase 1 (PTDSS1); EC 2.7.8.-
5. PS(13D5/11M3) => PE(13D5/11M3) + Carbon dioxide; catalysed by Phosphatidylserine decarboxylase proenzyme (PISD)

## Linked pathways
Phosphatidylcholine Biosynthesis via PC(13D5/11M3)

## Proteins
Phosphatidylserine synthase 1 (PTDSS1, P48651); Phosphatidylserine decarboxylase proenzyme (PISD, Q9UG56); Ethanolamine-phosphate cytidylyltransferase (PCYT2, Q99447); Choline/ethanolaminephosphotransferase 1 (CEPT1, Q9Y6K0); Choline kinase alpha (CHKA, P35790)

## Metabolites
Adenosine diphosphate; Adenosine triphosphate; CDP-Ethanolamine; Carbon dioxide; Choline; Cytidine monophosphate; Cytidine triphosphate; DG(13D5/11M3/0:0); Ethanolamine; Hydrogen Ion; L-Serine; O-Phosphoethanolamine; PC(13D5/11M3); PE(13D5/11M3); PS(13D5/11M3); Pyrophosphate

## References
PMID 22791820, PMID 10893425, PMID 19915674, PMID 1618328, PMID 16554811, PMID 15489334, PMID 9083101, PMID 14702039